# LexA regulon

Organism: Listeria seeligeri serovar 1/2b str. SLCC3954
Source: RegPrecise 3
Regulator type: Transcription factor
Regulation mode: repressor
Size: 22 genes in 10 operons
Method: comparative genomics reconstruction; positions are relative to the first gene's start codon

Regulated operons:
Operon dinP
  Site: ATTAAGGAACATTTGTTCGTTTTT at -39 (score 5.5)
  dinP (lse_1955): DNA polymerase IV (EC 2.7.7.7)
Operon uvrB-uvrA
  Site: AAATACGAAAATATGTTCGGTTTT at -165 (score 6.4)
  uvrB (lse_2389): Excinuclease ABC, subunit B
  uvrA (lse_2388): Excinuclease ABC, subunit A
Operon pcrA-ligA-yerH
  Site: AAATAAGAACAAATGTTTGTATGG at -44 (score 5.8)
  pcrA (lse_1731): ATP-dependent DNA helicase UvrD/PcrA
  ligA (lse_1730): DNA ligase (EC 6.5.1.2)
  yerH (lse_1729): Putative lipoprotein
Operon addB-addA-yisK-PF07457
  Site: AAATAAAAACGTATGTTCGGTGGT at -30 (score 5.6)
  addB (lse_2247): ATP-dependent nuclease, subunit B
  addA (lse_2246): ATP-dependent nuclease, subunit A
  yisK (lse_2245): Conserved hypothetical protein
  PF07457 (lse_2244): Conserved hypothetical protein
Operon lexA-guaA
  Sites: CCAAAAGAATGTATGTTCGCTTTT at -142 (score 5.7); AAAAACGAACCTTTGTTTGCATAT at -83 (score 5.6)
  lexA (lse_1219): SOS-response repressor and protease LexA (EC 3.4.21.88)
  guaA (lse_1218): Probable GMP synthase
Operon recA
  Site: AAATACGAATAAATGTTCGCTTTT at -143 (score 6.3)
  recA (lse_1315): DNA recombinase A
Operon dnaE
  Site: AAACACGAACACACTTTCTTTTTT at -75 (score 5.8)
  dnaE (lse_1489): DNA polymerase III alpha subunit (EC 2.7.7.7)
Operon lin1681-tag-lin1679
  Site: AAAATAGAACGTATGTTTTATGAT at -47 (score 4.7)
  lin1681 (lse_1561): Conserved hypothetical protein
  tag (lse_1560): DNA-3-methyladenine glycosylase (EC 3.2.2.20)
  lin1679 (lse_1559): Putative carboxypeptidase
Operon lmo2675-uvrX
  Site: CAACAAGAACATTCGTTCGTATAA at -72 (score 5.2)
  lmo2675 (lse_2581): Conserved hypothetical protein
  uvrX (lse_2582): Predicted UV-damage repair protein UvrX
Operon yhaO-yhaN-yhaM
  Site: TAATAAGAACGTATATTCGGTTTT at -44 (score 5.9)
  yhaO (lse_2202): Predicted DNA double-strand break repair protein
  yhaN (lse_2201): Putative DNA double-strand break repair ATPase
  yhaM (lse_2200): Predicted 3'-5' exoribonuclease

Biological process: SOS response
Effector: DNA damage
Regulator family: LexA
Regulator locus tag: lse_1219
Regulog: LexA - Listeriaceae
